SynGO synapse annotation of Rpl37
Organism: Mus musculus
Type: Gene Ontology causal activity model
Rationale: 14/5/2018 Pim rule: NAS_CPLX_1 rationale: Polyribosomes are present in dendritic spines (PMID:12165474, electron microscopy). RL37 is a generally accepted constituent of the ribosome. No functions of RL37 are known independent from the ribosomal complex. Inference to term 'ribosome (GO:0005840)' part_of 'postsynapse (GO:0098794)' is trivial. C_ref CC: PMID:12165474 (dendritic spine head) P_inf CC: SynGO ID #630 Complex membership: RL37 protein is a fixed member of the 60S ribosomal subunit complex. - Shown in crystal structure (PMID:28138070, see Fig.1, name: eL37) - GO annotations to 'structural constituent of ribosome' (ISO and IEA). Experimental description: Briefly adult mouse brains (2-16 months, 20 animals, 10 g wet weight) were homogenized ... p. 915
Gene products: Rpl37

Annotated activities:
1. activity of Rpl37 [PMID 16452087]
   occurs in: ribosome (part of postsynapse) [PMID 16452087]